Reaction: CO2 (MNXM13) + 2-methyl-1-hydroxypropylthiamine diphosphate (MNXM739354) = 4 H(+) (MNXM1) + thiamine diphosphate (MNXM256) + 3-methyl-2-oxobutanoate (MNXM732866)
Mass and charge balanced.
Compounds:
- CO2 (MNXM13; chebi:16526), CO2, charge 0, SMILES O=C=O
- 2-methyl-1-hydroxypropylthiamine diphosphate (MNXM739354; chebi:48522), C16H27N4O8P2S, charge 1, SMILES CC1=NC=C(C[N+]2=C(C(O)C(C)C)SC(CCOP(=O)(O)OP(=O)(O)O)=C2C)C(N)=N1
- H(+) (MNXM1; mnx:PROTON), H, charge 1, SMILES [H+]
- thiamine diphosphate (MNXM256; chebi:58937), C12H16N4O7P2S, charge -2, SMILES CC1=NC(N)=C(C[N+]2=CSC(CCOP(=O)([O-])OP(=O)([O-])[O-])=C2C)C=N1
- 3-methyl-2-oxobutanoate (MNXM732866; chebi:11851), C5H7O3, charge -1, SMILES CC(C)C(=O)C(=O)[O-]

The same reaction in each source database:
- KEGG: 3-Methyl-2-oxobutanoic acid + Thiamin diphosphate <=> 2-Methyl-1-hydroxypropyl-ThPP + CO2
- ModelSEED: TPP + H+ + 3-Methyl-2-oxobutanoate = CO2 + 2-Methyl-1-hydroxypropyl-TPP
- VMH: h + 3-methyl-2-oxobutanoate + Thiamine diphosphate => Carbon dioxide + 2-Methyl-1-hydroxypropyl-TPP

Names: R07599; 3-methyl-2-oxobutanoate dehydrogenase; R_MOD; 3-methyl-2-oxobutanoate dehydrogenase (2-methylpropanoyl-transferring)
EC numbers: 1.2.4.4 (3-methyl-2-oxobutanoate dehydrogenase (2-methylpropanoyl-transferring))
Source identifiers: KEGG R07599, ModelSEED rxn07430, ModelSEED rxn35549, VMH 3MOBDC2
MetaNetX MNXR145675
